Relations of Homo sapiens 17alpha-hydroxyprogesterone in HumanCyc, through Pathway Commons
The pairs below are inferred automatically from reactions and complexes. Any citations are for those, not for the pair itself.

17alpha-hydroxyprogesterone is produced from 17alpha-hydroxypregn-5-ene-3,20-dione [PMID 2243100]; progesterone [PMID 7893148, 10406467].
17alpha-hydroxyprogesterone is used to produce (20S)-17,20-dihydroxypregn-4-en-3-one; 11-deoxycortisol [PMID 3038528, 3487786, 16541276, 18381579, 18381580].